Revolutionizing pediatric neuroblastoma treatment: unraveling new molecular targets for precision interventions
Revolutionizing pediatric neuroblastoma treatment: unraveling new molecular targets for precision interventions. Min Zheng, et al. Front Cell Dev Biol. 2024;12:1353860. PMC11004261, F2

Signaling pathway of ISL1 in NB mediation. The binding of growth factor to the tyrosine kinase receptor leads to the cross-phosphorylation of the receptor. The phosphorylation then leads to activation of PI3K and MAPK pathways. These pathways further lead to the phosphorylation and activation of ISL1. The activation then leads to various cellular processes such as tumorigenesis, cancer cell progression, metastasis, and cell proliferation. PI3K/Akt, phosphatidylinositol 3-kinase/serine/threonine kinase family; EMT, epithelial to mesenchymal transition; ISL1, Insulin gene enhancer binding protein; MAPK, Mitigen-activated protein kinase; TK, Tyrosine kinase; P, Phosphorylation.

Automatic matches of the figure's words to Homo sapiens gene names (unchecked): TK1, TK2, PIK3CA, PIK3CB, PIK3CD, PIK3CG, PIK3R3, PIK3R4, PIK3R5, PIK3R6, PIK3R1, PIK3R2, AKT1, AKT2, AKT3, MAPK1, MAPK3, MAPK11, MAPK12, MAPK13, MAPK14, MAPK8, MAPK9, MAPK10, CDH1, FZR1, ITK, SLC22A3, CDH2
